Glycine and serine metabolism

Organism: Cryptosporidium muris RN66
Source: Library of Apicomplexan Metabolic Pathways (LAMP)

Enzymes:
- Serine hydroxymethyltransferase; EC Number: 2.1.2.1; Gene id: CMU_026590
- Serine hydroxymethyltransferase; EC Number: 2.1.2.1; Gene id: CMU_026630
- Serine-tRNA ligase; EC Number: 6.1.1.11; Gene id: CMU_042090
- Glycine-tRNA ligase; EC Number: 6.1.1.14; Gene id: CMU_024930
- other listed genes: CMU_000200, CMU_014150, CMU_029890
- other listed genes: CMU_007350, CMU_011180, CMU_034070

Coccidians such as Toxoplasma gondii and Neospora caninum possesses the ability to synthesise glycine, serine and cysteine, whereas Cryptosporidia and Plasmodia can only synthesise glycine de novo and salvage serine and cysteine from hosts [1].
List of genes annotated as tRNA-Gly in C. muris genome
List of genes annotated as tRNA-Ser in C. muris genome

Sources and fates of metabolites:
- substrate Serine, from Host
- substrate Tetrahydrofolate, from Recycling of folate
- product 5,10-methylene tetrahydrofolate, used in Recycling of folate
